ISLR (Homo sapiens): relations recorded in Comparative Toxicogenomics Database
Pathway Commons computed the links between genes from records about chemicals. Many just mean that two genes share a chemical or a treatment in the cited papers.

ISLR has its expression controlled by INS [PMID 28628672].
ISLR is affected by (-)-demecolcine [PMID 23649840]; 17beta-estradiol [PMID 19484750, 31614463, 32145629]; 3-isobutyl-1-methyl-7H-xanthine [PMID 28628672]; CGP 52608 [PMID 28238834]; N-methyl-4-phenylpyridinium [PMID 24810058]; S-(1,2-dichlorovinyl)-L-cysteine [PMID 35811015]; T-2 toxin [PMID 31863870]; Vincristine [PMID 23649840]; Vitamin E [PMID 19244175]; benzo[a]pyrene [PMID 27901495]; bisphenol A [PMID 28628672]; bisphenol F [PMID 28628672]; carmustine [PMID 15980968, 16005536]; cyclosporin A [PMID 27989131]; dexamethasone [PMID 28628672]; doxorubicin [PMID 29803840]; entinostat [PMID 27188386]; indometacin [PMID 28628672]; isotretinoin [PMID 20436886]; lead(0) [PMID 19921347]; triclosan [PMID 30510588].
ISLR is in a complex with RORA.